Toxicity of botulinum toxin type F (botF)

Organism: Homo sapiens
Source: Reactome R-HSA-5250981

Part of: Clostridium neurotoxicity

Botulinum toxin type F (botF) is only very rarely associated with human disease (Hatheway 1995) and a pathway by which it might enter the circulation from the human gut has not been described. Nevertheless, the toxin itself, a disulfide-bonded heavy chain (HC) - light chain (LC) heterodimer ("dichain"), is capable of binding to neurons by interactions with cell-surface ganglioside and synaptic vesicle protein 2 (SV2) (Fu et al. 2009; Rummel et al. 2009), the bound toxin can enter synaptic vesicles and release its LC moiety into the cytosol of targeted cells (Montal 2010), and the botF LC can cleave vesicle-associated membrane proteins 1 and 2 (VAMP1 and 2) on the cytosolic face of the synaptic vesicle membrane (Yamasaki et al. 1994). These four events are annotated here.
References, PMID: 20233039, 19476346, 19650874, 8175689, 8542759

Steps in order:

1. botF HC:LC binds SV2A or B or C and GT1b on the target cell surface
The botulinum toxin type F disulfide-bonded heavy chain - light chain heterodimer ("dichain") (botF HC:LC, encoded by the C. botulinum botF gene) binds ganglioside GT1b and synaptic vesicle protein 2A (SV2A), B (SV2B), or C (SV2C) on the plasma membrane of a human target cell. In vivo, this process specifically targets synapses at neuromuscular junctions, where toxin association with ganglioside may position it to bind efficiently to SV2A, B, or C when those proteins are exposed at the cell surface by exocytosis (Fu et al. 2009; Rummel et al. 2009).
Equation: SV2A,B,C [plasma membrane] + botF HC:LC dimer [extracellular region] + GT1b ganglioside [plasma membrane] => botF:SV2:GT1b [plasma membrane]
Where:
  SV2A,B,C = any of SV2A, SV2B, SV2C
  botF HC:LC dimer = complex of botF HC disulfide bonded, BoNT/F LC:Zn2+ disulfide bonded
  botF HC disulfide bonded: with L-cystine (cross-link) at 445
  BoNT/F LC:Zn2+ disulfide bonded = complex of Zn2+, botF LC disulfide bonded
  botF LC disulfide bonded: with L-cystine (cross-link) at 429
  GT1b ganglioside = ganglioside GT1b
  botF:SV2:GT1b = complex of BoNT/F HC:LC dimer, SV2A,B,C, GT1b ganglioside
  BoNT/F HC:LC dimer = complex of BoNT/F LC:Zn2+ disulfide bonded, botF HC disulfide bonded
References, PMID: 19476346, 19650874
Leads to: step 2

2. botF:SV2:GT1b internalized from target cell plasma membrane to synaptic vesicle membrane
Synaptic vesicles re-form rapidly after exocytosis, carrying vesicle membrane proteins that had been exposed on the cell surface by exocytosis back into the cell (Sudhoff 2004). The botulinum toxin type F disulfide-bonded heavy chain - light chain heterodimer ("dichain") (botF HC:LC) bound to ganglioside GT1b and synaptic vesicle protein 2A (SV2A), 2B (SV2B), or 2C (SV2C) is inferred to be taken up as well, delivering it to the re-formed synaptic vesicle.
Equation: botF:SV2:GT1b [plasma membrane] => botF:SV2:GT1b [synaptic vesicle membrane]
References, PMID: 15217342
Leads to: step 3

3. botF HC transports botF LC from target cell synaptic vesicle membrane into cytosol
By analogy to the process described for botulinum toxin type A (Koriazova and Montal 2003; Montal 2010), acidification, a normal step in synaptic vesicle recycling, is inferred to cause a conformational change in the botulinum toxin type F disulfide-bonded heavy chain - light chain heterodimer (botF HC:LC) it contains, allowing the HC part of the toxin to function as a channel through which its LC part is extruded into the neuronal cytosol.The HC - LC disulfide bond is cleaved. Recent studies in vitro suggest that GT1b ganglioside associated with the toxin may play a role in this process (Sun et al. 2012).
Equation: botF:SV2:GT1b [synaptic vesicle membrane] => botF LC:Zn2+ [cytosol] + SV2A,B,C [synaptic vesicle membrane] + botF HC [synaptic vesicle membrane] + GT1b ganglioside [synaptic vesicle membrane]
Catalysed by: botF:SV2:GT1b [synaptic vesicle membrane], transmembrane protein transporter activity (active unit: botF HC disulfide bonded)
Positive regulators: H+ [synaptic vesicle lumen]
Where:
  botF LC:Zn2+ = complex of botF LC, Zn2+
References, PMID: 20233039
Leads to: step 5, step 4

4. botF LC cleaves target cell VAMP1
Botulinum toxin type F light chain (botF LC), in the cytosol of a target cell, catalyzes the removal of an aminoterminal peptide from vesicle-associated membrane protein 1 (VAMP1). botF LC is a zinc metalloprotease (Yamasaki et al. 1994). VAMP1 is associated with the cytosolic face of the target cell synaptic vesicle and is required for vesicle docking and exocytosis. Its cleavage by botulinum toxin blocks synaptic vesicle fusion with the plasma membrane and neurotransmitter release (Sudhof et al, 1993; Sudhof 2004).
Equation: VAMP1 [synaptic vesicle membrane] => VAMP1(61-118) [synaptic vesicle membrane] + VAMP1(1-60) [cytosol]
Catalysed by: botF LC:Zn2+ [cytosol], metalloendopeptidase activity (EC 3.4.24.-)
References, PMID: 8402889, 15217342, 8175689

5. botF LC cleaves target cell VAMP2
Botulinum toxin type F light chain (botF LC), in the cytosol of a target cell, catalyzes the removal of an aminoterminal peptide from vesicle-associated membrane protein 2 (VAMP2). botF LC is a zinc metalloprotease (Yamasaki et al. 1994). VAMP2 is associated with the cytosolic face of the target cell synaptic vesicle and is required for vesicle docking and exocytosis. Its cleavage by botulinum toxin blocks synaptic vesicle fusion with the plasma membrane and neurotransmitter release (Sudhof et al, 1993; Sudhof 2004).
Equation: VAMP2 [synaptic vesicle membrane] => VAMP2(59-116) [synaptic vesicle membrane] + VAMP2(2-58) [cytosol]
Catalysed by: botF LC:Zn2+ [cytosol], metalloendopeptidase activity (EC 3.4.24.-)
References, PMID: 8402889, 15217342, 8175689

Participating genes (5): SV2A, SV2B, SV2C, VAMP1, VAMP2
Clostridium botulinum genes: botF